An enzyme

This enzyme is Transferred to 3.5.1.89.
EC 3.1.1.69
Class: Hydrolases > Acting on ester bonds > Carboxylic-ester hydrolases

[Comment]
  Transferred entry: N-acetylglucosaminylphosphatidylinositol deacetylase. Now EC 3.5.1.89, N-acetylglucosaminylphosphatidylinositol deacetylase. Previously classified erroneously as an enzyme that hydrolysed an ester and not an amide

[History]
  EC 3.1.1.69 created 1992, deleted 2002
